HLA-DQB2: pathway-derived functional interactions
Reactome functional interaction network. Organism: Homo sapiens.

HLA-DQB2 acts on [catalysis, same complex, shared input] ZAP70.
HLA-DQB2 acts on [catalysis] GRAP2, LAT, LCP2, PLCG1, PRKCQ.
HLA-DQB2 acts on and is acted on by [catalysis, same complex, shared input] CD247, CD3D, CD3E, CD3G, CD4, HLA-DPA1, HLA-DQA1, HLA-DQA2, HLA-DRA, LCK, TRAC, TRAV19, TRAV29DV5, TRAV8-4, TRBC1, TRBV12-3, TRBV7-9.
HLA-DQB2 acts on and is acted on by [catalysis, shared input] HLA-DPB1, HLA-DQB1, HLA-DRB1, HLA-DRB3, HLA-DRB4, HLA-DRB5.
HLA-DQB2 is acted on by [catalysis, same complex, shared input] DNM2.
HLA-DQB2 is acted on by [catalysis] CD274, CSK, CTSD, CTSF, CTSL, CTSS, CTSV, LGMN, PAG1, PDCD1, PDCD1LG2, PTPN11, PTPN22, PTPN6.
HLA-DQB2 is functionally linked, without direction, to [catalysis, inhibition] PTPRC, PTPRJ.
HLA-DQB2 is functionally linked, without direction, to [same complex, shared input] AP1B1, AP1G1, AP1M1, AP1M2, AP1S1, AP1S2, AP1S3, AP2A1, AP2A2, AP2B1, AP2M1, AP2S1, ARF1, CANX, CD74, CLTA, CLTC, HLA-DMA, HLA-DMB, HLA-DOA, HLA-DOB, LAG3, SAR1B, SEC13, SEC23A, SEC24A, SEC24B, SEC24C, SEC24D, SEC31A, SH3GL2.
HLA-DQB2 is functionally linked, without direction, to [shared input] ACTR10, ACTR1A, ACTR1B, CAPZA1, CAPZA2, CAPZA3, CAPZB, CENPE, DCTN1, DCTN2, DCTN3, DCTN4, DCTN5, DCTN6, DYNC1H1, DYNC1I1, DYNC1I2, DYNC1LI1, DYNC1LI2, DYNLL1, DYNLL2, KIF11, KIF15, KIF18A, KIF22, KIF23, KIF26A, KIF2A, KIF2B, KIF2C, KIF3A, KIF3B, KIF3C, KIF4A, KIF4B, KIF5A, KIFAP3, KLC1, KLC2, OSBPL1A, RAB7A, RACGAP1, RILP, SPTBN2.
HLA-DQB2 is inhibited by (-) [inhibition] CD101.